Individual functions of MITF at different expression levels
Microphthalmia‐associated transcription factor in melanoma development and MAP‐kinase pathway targeted therapy. Claudia Wellbrock, et al. Pigment Cell Melanoma Res. 2015 Jul;28(4):390-406. PMC4692100, F3

Individual functions of MITF at different expression levels. High MITF expression can be endogenous or the result of cAMP‐induced upregulation. MITF expression can be intrinsically low or induced through exogenous factors such as TGF β, WNT5A or hypoxia. Concomitant signalling will impact on MITF's function with regard to target gene recognition and transactivation from the respective promoters, and ultimately on the cellular response. At all levels, MITF regulates cell cycle progression, but at low levels, its contribution is less.

Possible Homo sapiens genes, matched automatically to the figure's text: MITF, TGFB3, TGFB2, TGFB1
